Kinase or kinase group: PAK3 (p21 (RAC1) activated kinase 3)
Species: Homo sapiens
Database: Phospho.ELM

Substrates and sites (3):
- PAK3 (p21 (RAC1) activated kinase 3): S139 KETVNNQKYMSFTSGDKSAHG; T421 QITPEQSKRSTMVGTPYWMAP; PMID 11278486
- RAF1 (Raf-1 proto-oncogene, serine/threonine kinase): S338 NKIRPRGQRDSSYYWEIEASE; PMID 9823899
- TNNI3 (troponin I3, cardiac type): S150 KRPTLRRVRISADAMMQALLG; PMID 12242269
